Reaction: RH + O2 + Reduced rubredoxin = 1-Alcohol + Oxidized rubredoxin + H2O
Not balanced or not checked.

The same reaction in each source database:
- ModelSEED: O2 + Reduced rubredoxin + RH = H2O + 1-Alcohol + Oxidized rubredoxin

Names: Alkane,reduced-rubredoxin:oxygen 1-oxidoreductase; R02281; alkane 1-monooxygenase
EC numbers: 1.14.15.3 (alkane 1-monooxygenase)
Source identifiers: ModelSEED rxn06148
MetaNetX MNXR135157
